# vanillin synthease
KEGG ortholog K27598
Symbol: VAN
EC: 4.1.2.65

Reactions catalysed:
- Ferulate + H2O <=> 4-Hydroxy-3-methoxy-benzaldehyde + Acetate (R13324)

Pathways:
- Biosynthesis of various alkaloids (map00996)
- Biosynthesis of secondary metabolites (map01110)

Functional classification:
- Enzymes > 4. Lyases > 4.1  Carbon-carbon lyases > 4.1.2  Aldehyde-lyases > 4.1.2.65  ferulate hydratase/lyase

References:
- Gallage NJ et al. Vanillin formation from ferulic acid in Vanilla planifolia is catalysed by a single enzyme. Nat Commun 5:4037 (2014) PMID:24941968
